Imaging hypoxia in endometrial cancer: How and why should it be done?
Imaging hypoxia in endometrial cancer: How and why should it be done?. Nandita M. deSouza, et al. Front Oncol. 2022;12:1020907. PMC9682004, F1

Diagnostic and management pathway for patients with endometrial cancer. Current diagnostic tests are shown in light blue and proposed hypoxia imaging in dark blue; current management options are shown in light green and alternative strategies based on hypoxia imaging and molecular stratification in dark green.
